Pathway: 1-deoxy-D-xylulose 5-phosphate biosynthesis
Organism: Cannabis sativa (Hemp) (Marijuana)

Class: Metabolic intermediate biosynthesis

Sub-pathway: 1-deoxy-D-xylulose 5-phosphate from D-glyceraldehyde 3-phosphate and pyruvate
Step 1 of 1: 1-deoxy-D-xylulose-5-phosphate synthase 1, chloroplastic, gene DXS1, UniProt A0A7J6EK66, EC 2.2.1.7
  D-glyceraldehyde 3-phosphate + pyruvate + H(+) => 1-deoxy-D-xylulose 5-phosphate + CO2 [RHEA:12605]
  Cofactors: Mg(2+), thiamine diphosphate
  Location: Plastid, chloroplast
  Function: Catalyzes the acyloin condensation reaction between C atoms 2 and 3 of pyruvate and glyceraldehyde 3-phosphate to yield 1-deoxy-D-xylulose-5-phosphate (DXP).
  Evidence for the pathway: by similarity
Step 1 of 1: 1-deoxy-D-xylulose-5-phosphate synthase 2, chloroplastic, gene DXS2, UniProt A0A803PDZ0, EC 2.2.1.7
  D-glyceraldehyde 3-phosphate + pyruvate + H(+) => 1-deoxy-D-xylulose 5-phosphate + CO2 [RHEA:12605]
  Cofactors: Mg(2+), thiamine diphosphate
  Location: Plastid, chloroplast
  Evidence for the pathway: by similarity
